Phosphoglycerate mutase 2 (GPM2, UniProt Q12008)

Organism: Saccharomyces cerevisiae S288C
EC: 5.4.2.11

Reactions catalysed
3-Phosphoglyceric acid <=> 2-Phospho-D-glyceric acid

Function
Could be non-functional.